Candidate Homo sapiens genes, from OCR of the figure and alias matching: CCNB1, RBL1, CDC25A, CCNA2, FOXM1, BCYRN1, ZEB1, E2F2, H19, EGFR

Caption: Network representation of lncRNAs and miRNAs gene targets for prostate cell senescence. Only genes related to Cell Cycle and Cell Proliferation are presented. Gene Targets PDGFRB, PDGFRA, CCNE2, E2F2, EGFR, ZEB1 belonging to the Prostate Cancer KEGG pathway are highlighted (gold arrow) as are CCNB1, CCNB2, FOXM1, CCNA2, CDK1, CCNE2, CDC25A, E2F2, CDKN2A, MAPK13, RBL1 (green arrow) from the Cellular Senescence pathway. The lncRNAs MYBL, SERHL and SNHG5 are not depicted as they do not have any gene targets belonging to Cell Cycle and/or Cell Proliferation. Blue indicates down-regulated and red up-regulated in senescent cells relative to non-senescent cells. Genes are presented as rectangles, miRNAs as triangles, and lncRNAs as octagons.
Paper: miRNA and lncRNA Expression Networks Modulate Cell Cycle and DNA Repair Inhibition in Senescent Prostate Cells. Willian A. da Silveira, et al. Genes (Basel). 2022 Feb;13(2):208. PMC8872619, F2
Pathway figure: miRNA and lncRNA Expression Networks Modulate Cell Cycle and DNA Repair Inhibition in Senescent Prostate Cells
